4-Sulfolactone (cpd04077) in ModelSEED biochemistry

formula C6H4O7S, charge -2, mass 220.0; SMILES O=C([O-])CC1(S(=O)(=O)[O-])C=CC(=O)O1; InChIKey WEEOYKXHMIPYQX-UHFFFAOYSA-L

Synonyms: (5-oxo-2-sulfonato-2,5-dihydrofuran-2-yl)acetate; 4-Carboxymethyl-4-sulfobut-2-en-4-olide; 4-Sulfomuconolactone; 4-carboxymethyl-4-sulfobut-2-en-4-olide; 4-carboxymethylen-4-sulfo-but-2-en-olide; 4-sulfomuconolactone

KEGG C06676; MetaCyc CPD-10420; ChEBI 20479

Formed in:
- H+ + 3-Sulfomuconate <=> 4-Sulfolactone (rxn03695, EC 5.5.1.-)
Consumed in:
- H2O + 4-Sulfolactone => H+ + Sulfite + Maleylacetate (rxn03720, EC 3.1.1.-, 3.1.1.92)